Curated chemical-gene interactions, Comparative Toxicogenomics Database
Organism: Homo sapiens

The compound results in increased expression of mRNA:
- BAD, BAK1, BCL2L2, BCL6, BDNF, BIK, CD70, CDKN1A, CRYAB, EDA, EEF1A2, IFNA2, IFNB1, LTB, MAPK8IP2, NKX3-1, NOL3, PRKCZ, TBX3, TNFSF14, TP53I3, TRADD, TRAF6 (PMID 29048629)

The compound results in decreased expression of mRNA:
- AATF, AZU1, BCL2A1, BCL2L1, BCLAF1, BIRC3, CARD6, CASP1, CASP6, CEBPB, IFI16, NFKB1, PIM2, RIPK2, SOCS3, STAMBP, TNFRSF10D, TNFSF18, TNFSF8 (PMID 29048629)

The compound results in decreased expression of protein:
- AATF, BAX, BCL2, PAK4 (PMID 29048629)

The compound results in increased expression of protein:
- BAD, BAK1, CDKN1A (PMID 29048629)

The compound results in decreased phosphorylation of protein:
- MAPK1, MAPK3 (PMID 29048629)

The compound results in increased cleavage of protein:
- PARP1 (PMID 29048629)

Interactions in context:
- PAK4 protein results in increased susceptibility to the compound (PMID 29048629)

Effects on cell and tissue processes:
- the compound results in increased apoptotic process, in Neurons, Cell Line, Tumor (PMID 29048629)
- the compound results in decreased cellular metabolic process, in Neurons, Cell Line, Tumor (PMID 29048629)
- [the compound results in increased negative regulation of mitotic cell cycle] which affects G0 to G1 transition, in Neurons, Cell Line, Tumor (PMID 29048629)
- [the compound results in increased negative regulation of mitotic cell cycle] which results in decreased mitotic G2 phase, in Neurons, Cell Line, Tumor (PMID 29048629)
- the compound results in increased negative regulation of mitotic cell cycle, in Neurons, Cell Line, Tumor (PMID 29048629)

Compound: PF 3758309 (MeSH C550923)
